# DNA-directed RNA polymerase subunit A'
KEGG ortholog K03041
Symbol: rpoA1
EC: 2.7.7.6

Pathways
  RNA polymerase (map03020)

Functional classification
  KEGG Orthology (KO) > Brite Hierarchies > Protein families: genetic information processing > Transcription machinery
  Enzymes > 2. Transferases > 2.7  Transferring phosphorus-containing groups > 2.7.7  Nucleotidyltransferases > 2.7.7.6  DNA-directed RNA polymerase
  Transcription machinery > Prokaryotic type > Archaeal type > RNA polymerase > Core subunits
  RNA polymerases [br01611.html] > RNA polymerases in prokaryotes and eukaryotes

Cross-references
  COG: COG0086
  GO: 0003899

References
  Puhler G et al. Organization and nucleotide sequence of the genes encoding the large subunits A, B and C of the DNA-dependent RNA polymerase of the archaebacterium Sulfolobus acidocaldarius. Nucleic Acids Res 17:4517-34 (1989) PMID:2501756
  Hirata A and Murakami KS. Archaeal RNA polymerase. Curr Opin Struct Biol 19:724-31 (2009) PMID:19880312
